hydroquinone 1,2-dioxygenase
KEGG ortholog K15240
Symbol: linE
EC: 1.13.11.66

## Reactions catalysed
* Hydroquinone + Oxygen <=> cis,cis-4-Hydroxymuconic semialdehyde (R05246)

## Pathways
* Chlorocyclohexane and chlorobenzene degradation (map00361)
* Microbial metabolism in diverse environments (map01120)

## Functional classification
* Enzymes > 1. Oxidoreductases > 1.13  Acting on single donors with incorporation of molecular oxygen (oxygenases) > 1.13.11  With incorporation of two atoms of oxygen > 1.13.11.66  hydroquinone 1,2-dioxygenase

## Cross-references
* GO: 0018569

## References
* Nagata Y et al. Complete analysis of genes and enzymes for gamma-hexachlorocyclohexane degradation in Sphingomonas paucimobilis UT26. J Ind Microbiol Biotechnol 23:380-390 (1999) doi:10.1038/sj/jim/2900736
* Kumari R et al. Cloning and characterization of lin genes responsible for the degradation of Hexachlorocyclohexane isomers by Sphingomonas paucimobilis strain B90. Appl Environ Microbiol 68:6021-8 (2002) doi:10.1128/AEM.68.12.6021-6028.2002
